A compound

Properties
  Formula: C6H14S2
  Exact mass: 150.0537
  Mol weight: 150.31

The compound described above: Dipropyl disulfide
KEGG compound C08373
Also called: n-Propyl disulfide

Cross-references
  CAS: 629-19-6
  PubChem: 10569
  KNApSAcK: C00001247
  PDB-CCD: SSP[PDBj]
  NIKKAJI: J43.517A
